UCK2 (HGNC:12562)
GO-CAM causal activity model. Organism: Homo sapiens.

Activities:
1. activity of UCK2 [PMID 27239701]
   is causally upstream of or within UMP salvage [PMID 27239701]

2. uridine kinase activity, enabled by UCK2 [PMID 27239701]

Gene products: UCK2